Reaction: 3,4-Dehydroadipyl-CoA (MNXM166078) + 2 H(+) (MNXM1) + NADPH (MNXM738702) = (3Z)-6-oxohex-3-enoyl-CoA (MNXM2507) + NADP(+) (MNXM5) + H2O (WATER)
Mass and charge balanced.
Compounds:
- 3,4-Dehydroadipyl-CoA (MNXM166078; envipathM:32de3cf4-e3e6-4168-956e-32fa5ddb0ce1/compound/0fcec8ed-612e-46e4-b107-aa2460739b24), C27H37N7O19P3S, charge -5, SMILES CC(C)(COP(=O)([O-])OP(=O)([O-])OCC1OC(N2C=NC3=C2N=CN=C3N)C(O)C1OP(=O)([O-])[O-])C(O)C(=O)NCCC(=O)NCCSC(=O)C/C=C\CC(=O)[O-]
- H(+) (MNXM1; mnx:PROTON), H, charge 1, SMILES [H+]
- NADPH (MNXM738702; chebi:57783), C21H26N7O17P3, charge -4, SMILES NC(=O)C1=CN([C@@H]2O[C@H](COP(=O)([O-])OP(=O)([O-])OC[C@H]3O[C@@H](N4C=NC5=C4N=CN=C5N)[C@H](OP(=O)([O-])[O-])[C@@H]3O)[C@@H](O)[C@H]2O)C=CC1
- (3Z)-6-oxohex-3-enoyl-CoA (MNXM2507; chebi:58787), C27H38N7O18P3S, charge -4, SMILES CC(C)(COP(=O)([O-])OP(=O)([O-])OC[C@H]1O[C@@H](N2C=NC3=C2N=CN=C3N)[C@H](O)[C@@H]1OP(=O)([O-])[O-])[C@@H](O)C(=O)NCCC(=O)NCCSC(=O)C/C=C\CC=O
- NADP(+) (MNXM5; chebi:58349), C21H25N7O17P3, charge -3, SMILES NC(=O)C1=CC=C[N+]([C@@H]2O[C@H](COP(=O)([O-])OP(=O)([O-])OC[C@H]3O[C@@H](N4C=NC5=C4N=CN=C5N)[C@H](OP(=O)([O-])[O-])[C@@H]3O)[C@@H](O)[C@H]2O)=C1
- H2O (WATER; mnx:WATER), H2O, charge 0, SMILES [H]O[H]

The same reaction in each source database:
- SABIO-RK: H2O + NADP+ + 3,4-Dehydroadipyl-CoA semialdehyde = H+ + NADPH + 3,4-Dehydroadipyl-CoA

Names: 3,4-dehydroadipyl-CoA semialdehyde dehydrogenase (NADP(+))
EC numbers: 1.2.1.77 (3,4-dehydroadipyl-CoA semialdehyde dehydrogenase (NADP(+)))
Source identifiers: SABIO-RK 12491
MetaNetX MNXR131372
